CO2-dependent metabolic modulation in red blood cells stored under anaerobic conditions
CO2-dependent metabolic modulation in red blood cells stored under anaerobic conditions. Larry J. Dumont, et al. Transfusion. ;56(2):392-403. PMC4752401, F5

The central panel shows a schematic representation of the oxygen-dependent metabolic modulation mechanism. Oxidative stress and increased pO2 during storage in AS-3 is expected (and previously observed) to trigger activation of the pentose phosphate pathway (PPP ON) to recycle oxidized glutathione (GSSG) back to the reduced form (GSH). However, this mechanism is progressively impaired during storage, and should be negatively affected by anaerobiosis,. On the other hand, anaerobiosis should slow Fenton and Haber-Weiss reactions by removing oxygen, a key substrate for pro-oxidant reactions. No significant effect was observed in terms of redox homeostasis in response to anaerobiosis (either in presence or absence of CO2). Metabolic intermediates of the non-oxidative phase of the pentose phosphate pathway (see text) increased in response to total anaerobiosis (AN). Solid line=AN, Dotted line=AN[CO2], Dashed line=Control
